Desoxycorticosterone acetate Predicted Metabolism Pathway (SMP0174880)

Organism: Homo sapiens
Category: Metabolic

Proteins
Cytochrome P450 3A4 (CYP3A4, P08684)

Compounds and other labels in the diagram
Liver; Midodrine

Summary
Metabolites of Template6MB2 are predicted with biotransformer.

References
PMID 35536252, PMID 11181494, PMID 3460094, PMID 3267210